Regulon: nhaX regulon
Species: Bacillus subtilis subsp. subtilis str. 168
Database: Abasy Atlas
Regulator gene: BSU09690, stress response protein, UspA family

Activated targets (1):
- nhaC (BSU09680), Na(+)/H(+) antiporter NhaC: weak evidence
